# EIF3J
Organism: Homo sapiens
Identifier: O75822
Protein name: Eukaryotic translation initiation factor 3 subunit J

Regulation collected from pathway and interaction resources:
CSNK2A1 (Casein kinase II subunit alpha) activates EIF3J [ELM, HINT, IntAct, PhosphoSite, SIGNOR, iPTMnet; PMID 25887626, 25852190, 32707033, 33961781, 35271311, 22113938]
CASP3 (Caspase-3) inhibits EIF3J [HPRD, SPIKE; PMID 10672017]
MYC (Myc proto-oncogene protein) activates EIF3J [SPIKE; PMID 17093053]
Signalling regulators without a cited paper, each activates EIF3J: EIF5, MLST8, MTOR, RPTOR [Wang]
AR (Androgen receptor) regulates transcription of EIF3J [HTRIdb; PMID 20610535]
FOXP3 (Forkhead box protein P3) regulates transcription of EIF3J [HTRIdb; PMID 20554955]
hsa-let-7a targets the mRNA of EIF3J [miRecords; PMID 19939273]
hsa-let-7c-3p targets the mRNA of EIF3J [miRecords; PMID 19939273]
hsa-let-7c-5p targets the mRNA of EIF3J [miRecords; PMID 19939273]
Phosphorylation at Ser127 by CSNK2A1 [PhosphoSite, SIGNOR; PMID 25887626]
Binding partners, no direction known: ABCE1 [HINT, HuRI, IntAct; PMID 35271311, 32296183]; EIF3A [HPRD, Wang; PMID 9822659]; EIF3B [HINT, HPRD, IntAct, SPIKE, Wang; PMID 14688252, 18628297, 35271311]; EIF3C [HPRD, Wang; PMID 9822659]; EIF3D [HPRD, InnateDB, Wang; PMID 9822659, 18628297]; EIF3G [HINT, SPIKE, Wang; PMID 14688252, 35271311, 17145710]; EIF3H [HINT, Wang; PMID 19615732, 23623729]; EIF3I [HINT, SPIKE, Wang; PMID 14688252, 33961781, 17145710]; EIF3J [HINT, HPRD, HuRI; PMID 33289941, 9822659]; EIF3K [HINT, HPRD, Wang; PMID 14519125, 23623729, 35271311]; GNB5 [HPRD, SPIKE; PMID 16169070]; GOLM1 [HPRD, SPIKE; PMID 16169070]; MAGED1 [HPRD, SPIKE; PMID 16169070, 16713569]; PSMC4 [Cui2007, Wang]; SIAH1 [HPRD, SPIKE; PMID 9822659, 16713569]; TADA3 [HPRD, SPIKE; PMID 16169070]; TPD52L1 [HPRD, SPIKE; PMID 16169070]

Intercellular roles and location: intracellular